Class: voltage-gated ion channel

Ligands:
- Approved drug: cannabidiol (channel blocker; pIC50 5.5; human; PMID 30219789)
- β-scorpion toxin Cn2 (activator; human; PMID 16702217)
- batrachotoxin (activator, family selective; human)
- veratridine (activator, family selective; human)
- 4,9-anhydro-tetrodotoxin (channel blocker, inhibition; pIC50 7.8; mouse; PMID 17522141)
- GNE-616 (channel blocker, inhibition; pKd 7.5; human; PMID 30943032)
- XPC-5462 (channel blocker; pIC50 7.9; mouse; PMID 38359277)
- XPC-5462 (channel blocker, family selective; pIC50 8.0; human; PMID 38359277)
- XPC-7224 (channel blocker, family selective; pIC50 7.1; human; PMID 38359277)
- XPC-7224 (channel blocker, family selective; pIC50 6.9; mouse; PMID 38359277)
- saxitoxin (channel blocker, pore blocker, family selective; human)
- tetrodotoxin (channel blocker, pore blocker, family selective; pIC50 9.0; rat; PMID 9603190)
- tetrodotoxin (channel blocker, pore blocker; pIC50 8.2; mouse; PMID 9698304)
- AFT-II (gating inhibitor, slows inactivation; pEC50 6.5; human; PMID 15169781)
- ATX-II (gating inhibitor, slows inactivation; pEC50 6.7; human; PMID 15169781)
- Bc-III (gating inhibitor, slows inactivation; pEC50 6.0; human; PMID 15169781)
- AM-6120 (inhibitor, inhibition; pIC50 6.2; human; PMID 30346167)
- GNE-131 (inhibitor, inhibition; pIC50 7.0; human; PMID 29737846)
- PF-04885614 (inhibitor, inhibition; pIC50 5.4; human)
- funapide (inhibitor, inhibition; pIC50 6.8; human; PMID 31012583)
- relutrigine (inhibitor, inhibition; pIC50 6.8; mouse; PMID 35037706)
- relutrigine (inhibitor, inhibition; pIC50 6.8; human; PMID 35037706)
- relutrigine (inhibitor, inhibition; pIC50 6.7; rat; PMID 35037706)
- zandatrigine (inhibitor, inhibition; pIC50 7.3; human; PMID 35234610)

Target: Nav1.6
Family: Voltage-gated sodium channels (NaV)
Genes: human SCN8A; mouse Scn8a; rat Scn8a